Pathway: coenzyme A biosynthesis
Organism: Corynebacterium jeikeium (strain K411)

Class: Cofactor biosynthesis

Sub-pathway: CoA from (R)-pantothenate
Step 1 of 5: Pantothenate kinase, gene coaA (jk1466), UniProt Q4JU68, EC 2.7.1.33
  (R)-pantothenate + ATP = (R)-4'-phosphopantothenate + ADP + H(+) [RHEA:16373]
  Location: Cytoplasm
  Evidence for the pathway: by sequence model
Step 5 of 5: Dephospho-CoA kinase, gene coaE (jk0825), UniProt Q4JW20, EC 2.7.1.24
  3'-dephospho-CoA + ATP = ADP + CoA + H(+) [RHEA:18245]
  Location: Cytoplasm
  Evidence for the pathway: by sequence model
